Organisms with evidence: Abies grandis, Picea abies, Pinus contorta, Pinus taeda
Source: PlantCyc 17.0

Reaction steps (part 1 of 2):
1. geranyl pyrophosphate => (4S)-limonene + pyrophosphate (EC 4.2.3.16)
   enzyme: limonene synthase [Abies grandis], encoded by f-δsel1 (AG4); evidence: PMID 9442047. Note: δ-Selinene synthase is primarily involved in the biosynthesis of sesquiterpenes in Abies grandis (Grand Fir) but has been shown to produce a range of monoterpenes when incubated in the presence of geranyl diphosphate. Sesquiterpenes detected (in decreasing amounts): (+)-δ-selinene (25.3%), (E,E)-germacrene B (17.4%), guaia-6,9-diene (9.7%), germacrene A (6.7%), (+)-δ-amorphene (6.4%), germacrene C (3.4%), (-)-α-amorphene (2.7%), α-selinene (1.7%), (-)-β-caryophyllene (1.5%), (+)-δ-cadinene (1.4%), (Z,E)-germacrene B (1.3% tentative assignment), seli-3,7(11)-diene (1.2%), (-)-germacrene D (0.8%), α-humulene (0.7%), (S)-β-bisabolene (0.7%), sibirene (0.7%), α-guaiene (0.2%), (+)-α-cadinene (0.2%), α-ylangene (0.1%) and α-copaene (0.1%). Several additional unknown sesquiterpenes were detected in minor amounts (less than 1%). Monoterpenes detected (in decreasing amounts): (4S)-limonene (41.2%), (Z)-β-ocimene (22.4%), β-myrcene (15.1%), terpinolene (9.3%), (E)-β-ocimene (6.0%), α-terpinene (3.6%), γ-terpinene (2.4%) and several others detected in minor amounts (less than 1%).
   enzyme: limonene synthase [Abies grandis], encoded by g-lim1; evidence: PMID 9268308. Note: A cDNA clone was isolated from the stem tissue of Grand fir (Abies grandis) saplings. The cDNA cloned and expressed into E. coli where was tested for its terpene synthase activity in the presence of geranyl pyrophosphate, (2E,6E)-farnesyl pyrophosphate and geranylgeranyl pyrophosphate. Of the three tested substrates, only geranyl pyrophosphate amounted any detectable product. The main product catalyzed by the enzyme is (4S)-limonene, however, smaller amounts of (-)-β-pinene, (-)-α-pinene and (-)-β-phellandrene were also found [optical pure standards were not available for the confirmation of the β-phellandrene enantiomeric form; stereochemical considerations however suggested it to be in the (-)-(4S) form].
   enzyme: limonene synthase [Abies grandis], encoded by f-γhum (AG5); evidence: PMID 9442047. Note: γ-Humulene synthase is primarily involved in the biosynthesis of sesquiterpenes in Abies grandis (Grand Fir) but has been shown to produce a range of monoterpenes when incubated in the presence of geranyl diphosphate. Sesquiterpenes detected (in decreasing amounts): γ-humulene (28.6%), sibirene (15.1%), longifolene (11.8%), β-himachalene (7.2%), γ-himachalene (5.8%), α-himachalene (4.8%), (S)-β-bisabolene (3.9%), α-longipinene (3.4%), (+)-sativene (3.1%), α-ylangene (2.7%), β-gurjunene (2.0%), (E) γ-bisabolene (1.9%), β-longipinene (1.5%), (E)-β-farnesene (1.3%). A large number of sesquiterpenes produced in small amounts were also detected: α-cubebene (0.9%), (+)-δ-amorphene (0.5%), (-)-α-amorphene (0.5%), β-ylangene (0.3%), longicyclene (0.2%), α-cubebene (0.1%), (-)-β-cubebene (0.1%), α-copaene (0.1%), (Z,E)-germacrene B (0.1%), and cyclosativene (<0.1%). Twenty-six additional sesquiterpenes in amounts below 1% were detected. Monoterpenes detected (in decreasing amounts): (4S)-limonene (65%), terpinolene (21%), β-myrcene (9%), (E)-β-ocimene (5%) and several other detected in minor amounts (less than 1%).
   enzyme: limonene synthase [Mentha spicata], encoded by LC; evidence: PMID 8226816. Note: The committing step in the biosynthesis of monoterpenes in mint species is the cyclization of geranyl pyrophosphate to the olefin (-)-4S-limonene. This enzyme seemingly catalyzes a slow, possibly rate-limiting, step of monoterpene biosynthesis in Mentha.
   enzyme: limonene synthase [Mentha x piperita], gene not recorded; evidence: PMID 1559995. Note: The committing step in the biosynthesis of monoterpenes in mint species is the cyclization of geranyl pyrophosphate to the olefin (-)-4S-limonene. This enzyme seemingly catalyzes a slow, possibly rate-limiting, step of monoterpene biosynthesis in Mentha.
   enzyme: limonene synthase [Abies grandis], encoded by g-teo (AG9); evidence: PMID 10441373. Note: Terpinolene synthase is primarily involved in the biosynthesis of a range of monoterpenes in Abies grandis (Grand Fir). The monoterpenes detected were (in decreasing amounts): terpinolene (42%), (-)-α-pinene (18%), (4S)-limonene (11%), (-)-β-pinene (10%), and several other detected in minor amounts (less than 5%).
   enzyme: limonene synthase [Arabidopsis thaliana], encoded by TPS10 (AT2G24210); evidence: PMID 10700382. Note: Partial protein lacking the first 36 amino acids of the polypeptide. These 36 acids are postulated to be part of the targeting signal. Therefore the truncation does not affect the mature protein studied in E.coli. β-Myrcene is the main conversion product catalyzed by TPS10 (56%), followed by (E)-β-ocimene (20%) and minor amounts of cyclic monoterpenes (each less than 5%): limonene, 2-carene and tricyclene.
   enzyme: limonene synthase [Picea abies], encoded by TPS-Car; evidence: PMID 12602896. Note: A cDNA clone was isolated from young developing shoots and foliage of Norway spruce (Picea abies L. Karst). The cDNA cloned and expressed into E. coli where it was tested for its terpene synthase activity in the presence of geranyl pyrophosphate, (2E,6E)-farnesyl pyrophosphate and geranylgeranyl pyrophosphate. Of the three tested substrates, only geranyl pyrophosphate amounted any detectable product: (+)-3-carene (77.7%), terpinolene (11%), sabinene (5%), β-myrcene (3%), γ-terpinene (1%), (-)-α-pinene (0.9%), (-)-β-phellandrene (0.7%), α-terpinene (0.6%), (4S)-limonene (0.4%).
   enzyme: limonene synthase [Abies grandis], encoded by g-pin2 (AG11); evidence: PMID 10441373. Note: (-)-Limonene synthase/(-)-α-pinene synthase is primarily involved in the biosynthesis of a range of monoterpenes in Abies grandis (Grand Fir). The monoterpenes detected were (in decreasing amounts): (4S)-limonene (35%), (-)-α-pinene (24%), (-)-β-phellandrene (20%), (-)-β-pinene (11%), sabinene (10%), and several other detected in minor amounts (less than 5%).
   enzyme: (4S)-limonene synthase [Arabidopsis thaliana], encoded by AT3G25810
   enzyme: fenchol synthase [Ocimum basilicum], encoded by FES; evidence: PMID 15516500. Note: A cDNA clone was isolated from Ocimum bascilicum. This was recombinantly expressed in E.coli and the protein was characterized. The cDNA encodes a protein sequence which is 95.1% identitical to β-myrcene synthase. The gene was named FES and it catalyzes the formation of fenchol, a-pinene, limonene, and one additional unidentified monoterpene.
   enzyme: limonene synthase [Picea abies], encoded by TPS-Pin; evidence: PMID 15310829. Note: A cDNA clone was isolated from the shoots of Norway spruce (Picea abies L. Karst) seedlings. The cDNA cloned and expressed into E. coli where was tested for its terpene synthase activity in the presence of geranyl pyrophosphate, (2E,6E)-farnesyl pyrophosphate and geranylgeranyl pyrophosphate. Of the three tested substrates, only geranyl pyrophosphate amounted any detectable product. The enzyme predominantly catalyzed the formation (-)-β-pinene (57.1%), (-)-α-pinene (27.4%), (-)-β-phellandrene (11%), β-myrcene (2.1%), and trace amounts of (4R)-limonene (0.7%), (+)-α-pinene (0.7%), (+)-β-pinene (0.6%), (4S)-limonene (0.4%).
   enzyme: limonene synthase [Picea abies], encoded by TPS-Lim; evidence: PMID 15310829. Note: A cDNA clone was isolated from the shoots of Norway spruce (Picea abies L. Karst) seedlings. The cDNA cloned and expressed into E. coli where it was tested for its terpene synthase activity in the presence of geranyl pyrophosphate, (2E,6E)-farnesyl pyrophosphate and geranylgeranyl pyrophosphate. In the presence of geranyl pyrophosphate, the enzyme predominantly catalyzed the formation (4S)-limonene (87.8%) with small amount of β-myrcene (5.2%), (-)-α-pinene (4.4%), (4R)-limonene (2.1%), and (-)-β-pinene (0.5%).
   enzyme: limonene synthase [Abies grandis], encoded by g-cam (AG6); evidence: PMID 10441373. Note: (-)-(1S,4R)-Camphene synthase is primarily involved in the biosynthesis of a range of monoterpenes in Abies grandis (Grand Fir). The monoterpenes detected were (in decreasing amounts): (-)-camphene (54%), (-)-α-pinene (32%), (4S)-limonene (7%), and several other detected in minor amounts (less than 5%).
   enzyme: limonene synthase [Abies grandis], encoded by g-βphe (AG8); evidence: PMID 10441373. Note: (-)-(4S)-β-Phellandrene synthase is primarily involved in the biosynthesis of a range of monoterpenes in Abies grandis (Grand Fir). The monoterpenes detected were (in decreasing amounts): (-)-β-phellandrene (52%), (-)-β-pinene (34%), (-)-α-pinene (9%), (4S)-limonene (6%), and several other detected in minor amounts (less than 5%).
   enzyme: limonene synthase [Arabidopsis thaliana], encoded by TPS-Cin (AT3G25820); evidence: PMID 15299125. Note: The main product of the conversion of geranyl-PP by TPS-Cin is the monoterpene 1,8-cineole (52%). This enzyme is however also able to calalyze the biosynthesis of several additional monoterpenes, albeit in minor quantities: sabinene (14.5%), myrcene (13.3%), β-pinene (7.8%), limonene (4%), α-terpineol (2.4%), α-pinene (1.9%), terpinolene (0.8%) and α-thujene (0.6%).
2. geranyl pyrophosphate => (-)-β-pinene + pyrophosphate (EC 4.2.3.120)
   enzyme: pinene synthase [Abies grandis], encoded by g-lim1; evidence: PMID 9268308. Note: A cDNA clone was isolated from the stem tissue of Grand fir (Abies grandis) saplings. The cDNA cloned and expressed into E. coli where was tested for its terpene synthase activity in the presence of geranyl pyrophosphate, (2E,6E)-farnesyl pyrophosphate and geranylgeranyl pyrophosphate. Of the three tested substrates, only geranyl pyrophosphate amounted any detectable product. The main product catalyzed by the enzyme is (4S)-limonene, however, smaller amounts of (-)-β-pinene, (-)-α-pinene and (-)-β-phellandrene were also found [optical pure standards were not available for the confirmation of the β-phellandrene enantiomeric form; stereochemical considerations however suggested it to be in the (-)-(4S) form].
   enzyme: pinene synthase [Abies grandis], encoded by g-pin1; evidence: PMID 9268308. Note: A cDNA clone was isolated from the stem tissue of Grand fir (Abies grandis) saplings. The cDNA cloned and expressed into E. coli where was tested for its terpene synthase activity in the presence of geranyl pyrophosphate, (2E,6E)-farnesyl pyrophosphate and geranylgeranyl pyrophosphate. Of the three tested substrates, only geranyl pyrophosphate amounted any detectable product. The enzyme catalyzed the formation of both (-)-β-pinene and (-)-α-pinene.
   enzyme: β-pinene synthase [Abies grandis], encoded by g-teo (AG9); evidence: PMID 10441373. Note: Terpinolene synthase is primarily involved in the biosynthesis of a range of monoterpenes in Abies grandis (Grand Fir). The monoterpenes detected were (in decreasing amounts): terpinolene (42%), (-)-α-pinene (18%), (4S)-limonene (11%), (-)-β-pinene (10%), and several other detected in minor amounts (less than 5%).
   enzyme: β-pinene synthase [Abies grandis], encoded by g-pin2 (AG11); evidence: PMID 10441373. Note: (-)-Limonene synthase/(-)-α-pinene synthase is primarily involved in the biosynthesis of a range of monoterpenes in Abies grandis (Grand Fir). The monoterpenes detected were (in decreasing amounts): (4S)-limonene (35%), (-)-α-pinene (24%), (-)-β-phellandrene (20%), (-)-β-pinene (11%), sabinene (10%), and several other detected in minor amounts (less than 5%).
   enzyme: pinene synthase [Arabidopsis thaliana], encoded by AT3G25810
   enzyme: β-pinene synthase [Picea abies], encoded by TPS-Pin; evidence: PMID 15310829. Note: A cDNA clone was isolated from the shoots of Norway spruce (Picea abies L. Karst) seedlings. The cDNA cloned and expressed into E. coli where was tested for its terpene synthase activity in the presence of geranyl pyrophosphate, (2E,6E)-farnesyl pyrophosphate and geranylgeranyl pyrophosphate. Of the three tested substrates, only geranyl pyrophosphate amounted any detectable product. The enzyme predominantly catalyzed the formation (-)-β-pinene (57.1%), (-)-α-pinene (27.4%), (-)-β-phellandrene (11%), β-myrcene (2.1%), and trace amounts of (4R)-limonene (0.7%), (+)-α-pinene (0.7%), (+)-β-pinene (0.6%), (4S)-limonene (0.4%).
   enzyme: β-pinene synthase [Picea abies], encoded by TPS-Lim; evidence: PMID 15310829. Note: A cDNA clone was isolated from the shoots of Norway spruce (Picea abies L. Karst) seedlings. The cDNA cloned and expressed into E. coli where it was tested for its terpene synthase activity in the presence of geranyl pyrophosphate, (2E,6E)-farnesyl pyrophosphate and geranylgeranyl pyrophosphate. In the presence of geranyl pyrophosphate, the enzyme predominantly catalyzed the formation (4S)-limonene (87.8%) with small amount of β-myrcene (5.2%), (-)-α-pinene (4.4%), (4R)-limonene (2.1%), and (-)-β-pinene (0.5%).
   enzyme: β-pinene synthase [Abies grandis], encoded by g-βphe (AG8); evidence: PMID 10441373. Note: (-)-(4S)-β-Phellandrene synthase is primarily involved in the biosynthesis of a range of monoterpenes in Abies grandis (Grand Fir). The monoterpenes detected were (in decreasing amounts): (-)-β-phellandrene (52%), (-)-β-pinene (34%), (-)-α-pinene (9%), (4S)-limonene (6%), and several other detected in minor amounts (less than 5%).
   enzyme: (-)-(1S,5S)-β-pinene synthase [Arabidopsis thaliana], encoded by TPS-Cin (AT3G25820); evidence: PMID 15299125. Note: The main product of the conversion of geranyl-PP by TPS-Cin is the monoterpene 1,8-cineole (52%). This enzyme is however also able to calalyze the biosynthesis of several additional monoterpenes, albeit in minor quantities: sabinene (14.5%), myrcene (13.3%), β-pinene (7.8%), limonene (4%), α-terpineol (2.4%), α-pinene (1.9%), terpinolene (0.8%) and α-thujene (0.6%).
3. geranyl pyrophosphate => (-)-α-pinene + pyrophosphate (EC 4.2.3.119)
   enzyme: pinene synthase [Abies grandis], encoded by g-lim1; evidence: PMID 9268308. Note: A cDNA clone was isolated from the stem tissue of Grand fir (Abies grandis) saplings. The cDNA cloned and expressed into E. coli where was tested for its terpene synthase activity in the presence of geranyl pyrophosphate, (2E,6E)-farnesyl pyrophosphate and geranylgeranyl pyrophosphate. Of the three tested substrates, only geranyl pyrophosphate amounted any detectable product. The main product catalyzed by the enzyme is (4S)-limonene, however, smaller amounts of (-)-β-pinene, (-)-α-pinene and (-)-β-phellandrene were also found [optical pure standards were not available for the confirmation of the β-phellandrene enantiomeric form; stereochemical considerations however suggested it to be in the (-)-(4S) form].
   enzyme: pinene synthase [Abies grandis], encoded by g-pin1; evidence: PMID 9268308. Note: A cDNA clone was isolated from the stem tissue of Grand fir (Abies grandis) saplings. The cDNA cloned and expressed into E. coli where was tested for its terpene synthase activity in the presence of geranyl pyrophosphate, (2E,6E)-farnesyl pyrophosphate and geranylgeranyl pyrophosphate. Of the three tested substrates, only geranyl pyrophosphate amounted any detectable product. The enzyme catalyzed the formation of both (-)-β-pinene and (-)-α-pinene.
   enzyme: α-pinene synthase [Abies grandis], encoded by g-teo (AG9); evidence: PMID 10441373. Note: Terpinolene synthase is primarily involved in the biosynthesis of a range of monoterpenes in Abies grandis (Grand Fir). The monoterpenes detected were (in decreasing amounts): terpinolene (42%), (-)-α-pinene (18%), (4S)-limonene (11%), (-)-β-pinene (10%), and several other detected in minor amounts (less than 5%).
   enzyme: α-pinene synthase [Picea abies], encoded by TPS-Car; evidence: PMID 12602896. Note: A cDNA clone was isolated from young developing shoots and foliage of Norway spruce (Picea abies L. Karst). The cDNA cloned and expressed into E. coli where it was tested for its terpene synthase activity in the presence of geranyl pyrophosphate, (2E,6E)-farnesyl pyrophosphate and geranylgeranyl pyrophosphate. Of the three tested substrates, only geranyl pyrophosphate amounted any detectable product: (+)-3-carene (77.7%), terpinolene (11%), sabinene (5%), β-myrcene (3%), γ-terpinene (1%), (-)-α-pinene (0.9%), (-)-β-phellandrene (0.7%), α-terpinene (0.6%), (4S)-limonene (0.4%).
   enzyme: α-pinene synthase [Abies grandis], encoded by g-pin2 (AG11); evidence: PMID 10441373. Note: (-)-Limonene synthase/(-)-α-pinene synthase is primarily involved in the biosynthesis of a range of monoterpenes in Abies grandis (Grand Fir). The monoterpenes detected were (in decreasing amounts): (4S)-limonene (35%), (-)-α-pinene (24%), (-)-β-phellandrene (20%), (-)-β-pinene (11%), sabinene (10%), and several other detected in minor amounts (less than 5%).
   enzyme: pinene synthase [Arabidopsis thaliana], encoded by AT3G25810
   enzyme: α-pinene synthase [Picea abies], encoded by TPS-Pin; evidence: PMID 15310829. Note: A cDNA clone was isolated from the shoots of Norway spruce (Picea abies L. Karst) seedlings. The cDNA cloned and expressed into E. coli where was tested for its terpene synthase activity in the presence of geranyl pyrophosphate, (2E,6E)-farnesyl pyrophosphate and geranylgeranyl pyrophosphate. Of the three tested substrates, only geranyl pyrophosphate amounted any detectable product. The enzyme predominantly catalyzed the formation (-)-β-pinene (57.1%), (-)-α-pinene (27.4%), (-)-β-phellandrene (11%), β-myrcene (2.1%), and trace amounts of (4R)-limonene (0.7%), (+)-α-pinene (0.7%), (+)-β-pinene (0.6%), (4S)-limonene (0.4%).
   enzyme: α-pinene synthase [Picea abies], encoded by TPS-Lim; evidence: PMID 15310829. Note: A cDNA clone was isolated from the shoots of Norway spruce (Picea abies L. Karst) seedlings. The cDNA cloned and expressed into E. coli where it was tested for its terpene synthase activity in the presence of geranyl pyrophosphate, (2E,6E)-farnesyl pyrophosphate and geranylgeranyl pyrophosphate. In the presence of geranyl pyrophosphate, the enzyme predominantly catalyzed the formation (4S)-limonene (87.8%) with small amount of β-myrcene (5.2%), (-)-α-pinene (4.4%), (4R)-limonene (2.1%), and (-)-β-pinene (0.5%).
   enzyme: α-pinene synthase [Abies grandis], encoded by g-cam (AG6); evidence: PMID 10441373. Note: (-)-(1S,4R)-Camphene synthase is primarily involved in the biosynthesis of a range of monoterpenes in Abies grandis (Grand Fir). The monoterpenes detected were (in decreasing amounts): (-)-camphene (54%), (-)-α-pinene (32%), (4S)-limonene (7%), and several other detected in minor amounts (less than 5%).
   enzyme: α-pinene synthase [Abies grandis], encoded by g-βphe (AG8); evidence: PMID 10441373. Note: (-)-(4S)-β-Phellandrene synthase is primarily involved in the biosynthesis of a range of monoterpenes in Abies grandis (Grand Fir). The monoterpenes detected were (in decreasing amounts): (-)-β-phellandrene (52%), (-)-β-pinene (34%), (-)-α-pinene (9%), (4S)-limonene (6%), and several other detected in minor amounts (less than 5%).
   enzyme: α-pinene synthase [Arabidopsis thaliana], encoded by TPS-Cin (AT3G25820); evidence: PMID 15299125. Note: The main product of the conversion of geranyl-PP by TPS-Cin is the monoterpene 1,8-cineole (52%). This enzyme is however also able to calalyze the biosynthesis of several additional monoterpenes, albeit in minor quantities: sabinene (14.5%), myrcene (13.3%), β-pinene (7.8%), limonene (4%), α-terpineol (2.4%), α-pinene (1.9%), terpinolene (0.8%) and α-thujene (0.6%).

The pathway described above is: oleoresin monoterpene volatiles biosynthesis (part 1 of 2)

Identifier: PWY-5423
Pathway class: Monoterpenoid Biosynthesis
Part of: superpathway of oleoresin turpentine biosynthesis
Linked pathways: geranyl pyrophosphate -> geranyl pyrophosphate biosynthesis
Expected taxonomic range: Pinidae
References: PMID 10322558, 15310829, 11337413, 9442047, 10562434

Summary:
General Information: Oleoresin (also simply termed 'resin' or 'pitch') is a viscous secretion common in coniferous trees, which is involved in the chemical and physical defense of conifers against predators (such as bettles and fungal pathogens). The accumulated resin is released upon tissue injury and/or produced at the site of infestation (for review, see [PMID 11337413]). The predator is killed, encased in resin and expelled from the bore point of entry (a process called 'pitching out'). This process has the dual function of killing and expelling the predator, but also to form a physical barrier around the wound through evaporation of the oleoresin turpentine which allows the resin acids to seal the wound. Oleoresin is composed in roughly equal parts of volatile turpentine (a mixture of monoterpenes and sesquiterpenes) and rosin (also known as diterpene resin acids). The exact composition of turpentine and rosin varies from one conifer species to the next, as well as depending on the resin-producing tissue analyzed [PMID 11337413]. The main constituents of these fractions have been regrouped in the following pathways: superpathway of oleoresin turpentine biosynthesis and superpathway of diterpene resin acids biosynthesis. Concerning this pathway: Many monoterpene synthases can produce a single product but often will produce a variety of monoterpenes of which a few are produced preferentially [PMID 12176064, 16684230, 15310829, 10562434] (for additional information concerning monoterpenes, see monoterpene biosynthesis). Conifer monoterpenes produce mainly acyclic and cyclic olefins as product, which is consistent with the measured constituents of turpentine, in which oxygenated monoterpenes only represent trace components. The volatile monoterpene constituents of conifer oleoresin is involved in a variety of roles in bark boring bettle (the most destructive agent of conferous forests worldwide ) chemical ecology: host recognition and selection; pheromone signaling and tritrophic level interactions (interactions between the tree, beetle and parasitoids; for review, see [PMID 11337413]). Resin monoterpenes are toxic to the bark beetles; however, they provide the insect with olfactory cues that it uses to locate its target host. Many bark beetles use monoterpene volatiles to synthesize aggregation pheromones (produced by pioneer-beetle to attract other insects to initiate aggregation and colonization). The pheromones (+)-cis-verbenol, (+)-trans-verbenol, (4S)-(+)-ipsdienol and (4R)-(-)-ipsdienol are derived from (+)-α-pinene, (-)-α-pinene and β-myrcene [PMID 11337413]. The function of these hormones as aggregation or aggregation inhibition pheromones is dependent on the species and potentially their geographical location. Several enzymes have been identified from different coniferous species which can produce monoterpenes in a variety of mixtures in vitro.
